Wybutosine-tRNA(Phe) biosynthesis in Aspergillus oryzae (strain ATCC 42149 / RIB 40) (Yellow koji mold)

Class: tRNA modification

Member: tRNA wybutosine-synthesizing protein 4, gene ppm2, UniProt Q2U6D4, EC 2.1.1.290, 2.3.1.231
  7-[(3S)-3-amino-3-carboxypropyl]wyosine(37) in tRNA(Phe) + S-adenosyl-L-methionine = 7-[(3S)-(3-amino-3-methoxycarbonyl)propyl]wyosine(37) in tRNA(Phe) + S-adenosyl-L-homocysteine [RHEA:36903]
  7-[(3S)-(3-amino-3-methoxycarbonyl)propyl]wyosine(37) in tRNA(Phe) + S-adenosyl-L-methionine + CO2 = wybutosine(37) in tRNA(Phe) + S-adenosyl-L-homocysteine + 2 H(+) [RHEA:37119]
  Location: Cytoplasm
